Pathway figure: Model explaining how Nplp1-ALH from the imaginal disc attenuates the PERK pathway at warm temperatures
Paper: Imaginal discs produce neuropeptide-like precursor 1 to alleviate ER stress in response to warm temperatures. Il-Ju Kim, et al. Commun Biol. 2026;9(NA). PMC12800252, F5

Caption: Nplp1+ cells in the imaginal disc respond to warm temperatures by increasing Nplp1-RC expression. Nplp1-ALH, the Nplp1-RC-specific peptide, suppresses the PERK/ATF4/Yki/Dilp8 pathway in imaginal disc cells, allowing ecdysone signaling and promoting normal organ growth. In Nplp1 mutant larvae, warm temperatures activate the PERK/ATF4/Yki/Dilp8 pathway. This then suppresses ecdysone synthesis, cell growth, and proliferation, while also activating apoptosis, resulting in smaller imaginal discs with developmental retardation. Thor has been implicated to inhibit cell growth previously, but our study found no changes in cell size of Nplp1 mutant imaginal discs
